Organism: Homo sapiens
Source: TRRUST v2
Content: regulatory links found by sentence-based text mining and checked by hand

Activated targets (1):
- ALB (albumin): PMID 8617210

Targets, direction not stated (2):
- DBP (D-box binding PAR bZIP transcription factor): PMID 8617210
- NPPB (natriuretic peptide B): PMID 15837525

Transcription factor: TEF (TEF transcription factor, PAR bZIP family member)
